Pathway: L-histidine biosynthesis
Organism: Elusimicrobium minutum (strain Pei191)

Class: Amino-acid biosynthesis

Sub-pathway: L-histidine from 5-phospho-alpha-D-ribose 1-diphosphate
Step 4 of 9: 1-(5-phosphoribosyl)-5-[(5-phosphoribosylamino)methylideneamino] imidazole-4-carboxamide isomerase, gene hisA (Emin_0717), UniProt B2KCM6, EC 5.3.1.16
  1-(5-phospho-beta-D-ribosyl)-5-[(5-phospho-beta-D-ribosylamino)methylideneamino]imidazole-4-carboxamide = 5-[(5-phospho-1-deoxy-D-ribulos-1-ylimino)methylamino]-1-(5-phospho-beta-D-ribosyl)imidazole-4-carboxamide [RHEA:15469]
  Location: Cytoplasm
  Evidence for the pathway: by sequence model
Step 5 of 9: Imidazole glycerol phosphate synthase subunit HisF, gene hisF (Emin_1496), UniProt B2KEU8, EC 4.3.2.10
  5-[(5-phospho-1-deoxy-D-ribulos-1-ylimino)methylamino]-1-(5-phospho-beta-D-ribosyl)imidazole-4-carboxamide + L-glutamine = D-erythro-1-(imidazol-4-yl)glycerol 3-phosphate + 5-amino-1-(5-phospho-beta-D-ribosyl)imidazole-4-carboxamide + L-glutamate + H(+) [RHEA:24793]
  Location: Cytoplasm
  Function: IGPS catalyzes the conversion of PRFAR and glutamine to IGP, AICAR and glutamate. The HisF subunit catalyzes the cyclization activity that produces IGP and AICAR from PRFAR using the ammonia provided by the HisH subunit.
  Evidence for the pathway: by sequence model
